A KEGG ortholog group

This ortholog is protein Xni.
KEGG ortholog K01146
Symbol: xni

Genes in model organisms:
  Escherichia coli K-12 MG1655: ygdG
